Ortholog: centromere DNA-binding protein complex CBF3 subunit B
KEGG ortholog K11575
Symbol: CEP3, CBF3B

Functional classification:
KEGG Orthology (KO) > Brite Hierarchies > Protein families: genetic information processing > Chromosome and associated proteins
Chromosome and associated proteins > Eukaryotic type > Centromeric chromatin formation proteins > Kinetochore proteins > CBF3 complex

Genes in model organisms:
Saccharomyces cerevisiae (budding yeast): CEP3

References:
Bellizzi JJ 3rd et al. Crystal structure of the yeast inner kinetochore subunit Cep3p. Structure 15:1422-30 (2007) doi:10.1016/j.str.2007.09.008
